Protein: MARCKS (myristoylated alanine rich protein kinase C substrate)
Organism: Homo sapiens
Source: PhosphoSitePlus regulatory sites
Protein type: Actin-binding; Motility/polarity/chemotaxis
UniProt: P29966

Modified sites with a known effect (4):
- S159 phosphorylation: KKKKKRFsFKKSFKL | domain MARCKS | process: exocytosis, inhibited | note: induce MUC5AC secretion by cold | PMID 21762971
- S163 phosphorylation: KRFSFKKsFKLSGFS | domain MARCKS | process: exocytosis, inhibited | note: induce MUC5AC secretion by cold | PMID 21762971
- S167 phosphorylation: FKKSFKLsGFSFKKN | domain MARCKS | process: exocytosis, inhibited | note: induce MUC5AC secretion by cold | PMID 21762971
- S170 phosphorylation: SFKLSGFsFKKNKKE | domain MARCKS | process: exocytosis, inhibited | note: induce MUC5AC secretion by cold | PMID 21762971
